Metabolic Profiling from an Asymptomatic Ferret Model of SARS-CoV-2 Infection
Metabolic Profiling from an Asymptomatic Ferret Model of SARS-CoV-2 Infection. David J. Beale, et al. Metabolites. 2021 May;11(5):327. PMC8160988, F10

Curated metabolic pathway of key metabolism changes in a SARS-CoV-2 ferret model infected with the SA01 isolate during virus shedding. Note, red-colored metabolites are significant features that are upregulated during viral shedding when infected with SA01 isolate. Key metabolic pathways identified from the pathway enrichment and impact analysis are annotated green. The data for individual metabolites is presented in the .
